Pathway figure: Mitophagy and DNA Damage Signaling in Human Aging
Paper: Mitophagy and DNA Damage Signaling in Human Aging. Mansi Babbar, et al. Mech Ageing Dev. ;186:111207-111207. PMC7047626, F2
Candidate Homo sapiens genes, from OCR of the figure and alias matching: LAMP2, VPS13D, ARIH1, USP15, SMURF1, USP30, AMBRA1, FKBP8, PGAM5, FUNDC1, BNIP3, PINK1
Candidate Mus musculus genes, from OCR of the figure and alias matching: Lamp2, Vps13d, Arih1, Usp15, Smurf1, Usp30, Ambra1, Fkbp8, Pgam5, Fundc1, Bnip3, Pink1

Caption: (A) Autophagy involves removal of unnecessary or dysfunctional cellular components like proteins, lipids or organelles. Broadly, autophagy is classified as 1. Macroautophagy- It is the most extensively studied form of autophagy for bulk degradation of cellular components. It involves formation of phagophore, a double membrane structure around the targeted components. Autophagosome formed around the target merges with the lysosome leading to formation of autophagolysosomes to enable degradation of engulfed contents. Micro autophagy or chaperone-mediated autophagy involves direct uptake of targeted contents into lysosomes via lysosomal invagination or binding of chaperon tagged proteins to lysosomal-associated membrane protein LAMP-2A. (B) and (C) Mitophagy is a type of macroautophagy targeting mitochondria specifically. (C) Mitophagy receptors can tag mitochondria for phagophore formation in ubiquitin-dependent, LIR-motif protein-dependent and lipid-mediated pathway. The ubiquitin-dependent pathway involves ubiquitination of OMM proteins to form poly ubiquitin chains with the help of E3 ligases and deubiquitinating enzymes. The polyubiquitin chains are detected by NDP52, OPTN, NBR1 and p62 which contains both UBD and LIR motifs. These proteins aid in interaction of ubiquitinated mitochondria to LC3 containing phagophore. LIR-motif protein-dependent pathway involves regulation of expression and modification of LIR-motif containing OMM proteins. Proteins like NIX, BNIP3, FUNDC1 helps with the interaction of targeted-mitochondria to LC3-containing phagophore. Lastly, lipid-mediated mitophagy involves accumulation of LC3 interacting lipids including cardiolipin and ceramide on OMM, tagging mitochondria for phagophore interaction.
